MNXR111223: reaction in the MetaNetX namespace

Reaction: UDP (MNXM1102130) + G13028 (MNXM13362) = UDP-N-acetyl-D-glucosamine (MNXM736712) + G13026 (MNXM9317)
Not balanced or not checked.
Compounds:
- UDP (MNXM1102130; keggG:G10619)
- G13028 (MNXM13362; keggG:G13028)
- UDP-N-acetyl-D-glucosamine (MNXM736712; keggG:G10610)
- G13026 (MNXM9317; keggG:G13026)
EC numbers: 2.4.1.-

The same reaction in each source database:
- KEGG R07621: UDP-N-acetyl-D-glucosamine + G13026 <=> UDP + G13028
